MNXR115131: [Skp1-protein]-hydroxyproline N-acetylglucosaminyltransferase

Reaction: UDP (MNXM1102128) + a protein-O-(N-acetyl-D-glucosaminyl)-trans-4-hydroxy-L-proline (MNXM16894) + H(+) (MNXM1) = UDP-N-acetyl-alpha-D-glucosamine (MNXM1104529) + trans-4-hydroxy-L-proline residue (MNXM21316)
Mass and charge balanced.
EC numbers: 2.4.1.229 ([Skp1-protein]-hydroxyproline N-acetylglucosaminyltransferase)

The same reaction in each source database:
- MetaCyc 2.4.1.229-RXN: UDP-N-acetyl-alpha-D-glucosamine + a [protein]-trans-4-hydroxy-L-proline => a protein-O-(N-acetyl-D-glucosaminyl)-trans-4-hydroxy-L-proline + UDP + H+
- ModelSEED rxn17580 ([Skp1-protein]-hydroxyproline N-acetylglucosaminyltransferase; 2.4.1.229-RXN.c; Skp1-HyPro GlcNAc-transferase; UDP-GlcNAc:Skp1-hydroxyproline GlcNAc-transferase; UDP-GlcNAc:hydroxyproline polypeptide GlcNAc-transferase; UDP-N-acetyl-D-glucosamine:[Skp1-protein]-hydroxyproline N-acetyl-D-glucosaminyl-transferase; UDP-N-acetylglucosamine (GlcNAc):hydroxyproline polypeptide GlcNAc-transferase): UDP-N-acetylglucosamine + Protein-hydroxyprolines = UDP + CPD-6242
